Organism: Pseudomonas aeruginosa PAO1
Location: Cytoplasmic Membrane
General function: amino acid transmembrane transport
Specific function: amino acid transmembrane transporter activity

Gene Ontology:
Component: membrane
Function: amino acid transmembrane transporter activity
Process: amino acid transmembrane transport

Protein: probable amino acid permease (PA1147)